A human disease entry

Genes:
  CFC1 (cryptic, EGF-CFC family member 1)
  GDF1 (growth differentiation factor 1)

The disease described above: Complete transposition of the great arteries
KEGG disease H00550
Category: Congenital malformation

Complete transposition of the great arteries is a congenital heart defect with atrioventricular concordance and ventriculoarterial discordance in which the aorta arises from the morphologic right ventricle and the pulmonary artery arises from the morphologic left ventricle, resulting in severe cyanosis. Transposition of the great arteries (TGA) is frequently associated with other cardiac malformations such as ventricular septal defect. TGA is divided into three groups. Group I is TGA with intact ventricular septum. Group II is TGA with ventricular septal defect (TGA/VSD). Group III is TGA/VSD with pulmonary stenosis.

Classification:
  Human diseases in ICD-11 classification > 20 Developmental anomalies > Structural developmental anomalies primarily affecting one body system > Structural developmental anomalies of the circulatory system > Structural developmental anomaly of heart or great vessels > LA85  Congenital anomaly of an atrioventricular or ventriculo-arterial connection

Cross-references:
  ICD-11: LA85.1
  MeSH: D014188
  OMIM: 608808 605376 613854

References:
  Martins P and Castela E. Transposition of the great arteries. Orphanet J Rare Dis 3:27 (2008) doi:10.1186/1750-1172-3-27
  Warnes CA. Transposition of the great arteries. Circulation 114:2699-709 (2006) doi:10.1161/CIRCULATIONAHA.105.592352
  Richards AA and Garg V. Genetics of congenital heart disease. Curr Cardiol Rev 6:91-7 (2010) doi:10.2174/157340310791162703
  Goldmuntz E et al. CFC1 mutations in patients with transposition of the great arteries and double-outlet right ventricle. Am J Hum Genet 70:776-80 (2002) PMID:11799476 [CFC1]
  Karkera JD et al. Loss-of-function mutations in growth differentiation factor-1 (GDF1) are associated with congenital heart defects in humans. Am J Hum Genet 81:987-94 (2007) PMID:17924340 [GDF1]
